Organism: Staphylococcus aureus subsp. aureus N315
Source: RegPrecise 3
Regulator type: RNA regulatory element
Size: 1 genes in 1 operons
Method: comparative genomics reconstruction; positions are relative to the first gene's start codon

Regulated operons:
- ykoY. Element: ATTTTGTCAGAGGGG... at -181 (score 77.7). Genes: ykoY (SA0878): Membrane protein TerC, possibly involved in tellurium resistance.

Regulon: yybP-ykoY regulon
Regulator family: RF00080
Regulog: yybP-ykoY - Staphylococcaceae
